Can Nimesulide Nanoparticles Be a Therapeutic Strategy for the Inhibition of the KRAS/PTEN Signaling Pathway in Pancreatic Cancer?
Can Nimesulide Nanoparticles Be a Therapeutic Strategy for the Inhibition of the KRAS/PTEN Signaling Pathway in Pancreatic Cancer?. Roseane Guimarães Ferreira, et al. Front Oncol. 2021;11:594917. PMC8329661, F3

Inactivation of tumor suppressor genes via KRAS/PI3K/PTEN/AKT. The KRAS oncogene is considered the most frequent mutation in the pancreatic tumorigenesis process observed in pancreatic adenocarcinoma (PanIN-1) and is involved in signal transduction of an important cell signaling pathway, the PI3K/PTEN/AKT pathway. KRAS encodes the Ras protein through a small GTPase-binding protein. Active RAS is promoted by guanine nucleotide exchange factors (GEFs) in response to stimulation of a cell surface receptor, epidermal growth factor receptor (EGFR, a member of the human tyrosine kinase epidermal receptor family), resulting in the recruitment of PI3K. PI3K will form PIP2 (phosphatidylinositol 4,5-bisphosphate) and then PIP3 (phosphatidylinositol 4,5-triphosphate. The second messenger PIP3 recruits AKT (serine/threonine kinase) and PDK1 (phosphoinositide-dependent kinase 1 to the membrane). AKT affects various signaling pathways, such as the mTOR pathway, which regulates nutrient, oxygen, and energy levels in cells and the NF-κB pathway (nuclear factor kappa B). PTEN is responsible for regulating the intensity of PI3K and, consequently, its effects on the intracellular signal transduction cascade. PTEN deficiency or absence causes hyperactivity of the PI3K pathway, due to the accumulation of PIP3, leading to the appearance of high degrees of neoplastic transformations. From: Author.

Text mining of the figure suggests these Homo sapiens genes: PTEN, MTOR, EGFR, KRAS, GIP
